Relations of Homo sapiens cis-4-hydroxy-L-proline zwitterion in HumanCyc, through Pathway Commons
The pairs below are inferred automatically from reactions and complexes. Any citations are for those, not for the pair itself.

cis-4-hydroxy-L-proline zwitterion is used to produce 4-oxo-L-proline.